Left side:
- cis-beta-D-glucosyl-2-hydroxycinnamate [2-(β-D-glucosyloxy)-cis-cinnamate]: CHEBI:62223; formula C15H17O8, charge -1; SMILES O=C([O-])/C=C\c1ccccc1O[C@@H]1O[C@H](CO)[C@@H](O)[C@H](O)[C@H]1O
- H2O [water]: CHEBI:15377; formula H2O, charge 0; SMILES O
Right side:
- cis-2-coumarate: CHEBI:47921; formula C9H7O3, charge -1; SMILES O=C([O-])/C=C\c1ccccc1O
- beta-D-glucose [β-D-glucose]: CHEBI:15903; formula C6H12O6, charge 0; SMILES OC[C@H]1O[C@@H](O)[C@H](O)[C@@H](O)[C@@H]1O
Reaction SMILES (left to right): O=C([O-])/C=C\C1=C(O[C@@H]2O[C@H](CO)[C@@H](O)[C@H](O)[C@H]2O)C=CC=C1.[H]O[H]>>O=C([O-])/C=C\C1=CC=CC=C1O.OC[C@H]1O[C@@H](O)[C@H](O)[C@@H](O)[C@@H]1O
Status: approved, chemically balanced.

These participants make up RHEA:31223: cis-beta-D-glucosyl-2-hydroxycinnamate + H2O = cis-2-coumarate + beta-D-glucose
Cross-references: MetaCyc RXN-8036; KEGG R04998
